MNXR192415: 4,5-dihydroxy-2,3-pentanedione cyclization (spontaneous)

Reaction: (S)-4,5-dihydroxypentane-2,3-dione = 4-hydroxy-5-methyl-3-2H-furanone + H2O
Mass and charge balanced.
Compounds:
- (S)-4,5-dihydroxypentane-2,3-dione (MNXM1108056; chebi:29484), C5H8O4, charge 0, SMILES CC(=O)C(=O)[C@@H](O)CO
- 4-hydroxy-5-methyl-3-2H-furanone (MNXM1370624; seedM:cpd15486), C5H6O3, charge 0, SMILES CC1OC=C(O)C1=O
- H2O (WATER; mnx:WATER), H2O, charge 0, SMILES [H]O[H]

The same reaction in each source database:
- ModelSEED rxn08340 (4,5-dihydroxy-2,3-pentanedione cyclization (spontaneous); 4-5-dihydroxy-2-3-pentanedionecyclization-spontaneous; DHPTDCs): 4-5-dihydroxy-2-3-pentanedione = H2O + H+ + 4-hydroxy-5-methyl-3-2H-furanone
